S-methyl-L-methionine cycle in Arabidopsis thaliana
Subsystem of Published model iRS1597, a genome-scale metabolic model of Arabidopsis thaliana. It holds 1 reaction and 1 gene.
The model file names no subsystems; reactions are grouped by the subsystem or pathway that their identifiers have in BiGG, VMH, KEGG or MetaCyc, so a group may be only a fragment of its pathway.

1. S-Adenosyl-L-methionine:L-methionine S-methyltransferase
   S-Adenosyl-L-homocysteine + S-Methyl-L-methionine <=> S-Adenosyl-L-methionine + L-Methionine  (cytoplasm)
   Genes: MMT